Organism: Homo sapiens

Regulation collected from pathway and interaction resources:
- APOB (Apolipoprotein B-100) acts on [this gene product] [CellTalkDB, Cellinker, EMBRACE, Fantom5, ICELLNET, Ramilowski2015, STRING, connectomeDB2020, iTALK; PMID 7615497, 29178324]
- APOE (Apolipoprotein E) acts on [this gene product] [CellTalkDB, Cellinker, ICELLNET; PMID 7615497, 29178324]
- LRPAP1 (Alpha-2-macroglobulin receptor-associated protein) acts on [this gene product] [Cellinker; PMID 7615497]
- Signalling regulators without a cited paper, each activates [this gene product]: FGFR1 [PhosphoNetworks, Wang]
- Binding partners, no direction known: YWHAB [DOMINO, HINT, IntAct, SPIKE; PMID 15324660, 17353931, 33961781, 17145710]; YWHAG [DOMINO, HINT, HPRD, IntAct, SPIKE; PMID 15324660, 17353931, 33961781, 36931259, 17145710]

Intercellular roles and location: adhesion, cell adhesion, cell surface, intracellular, plasma membrane, plasma membrane transmembrane, receptor, tight junction, transmembrane, transmembrane predicted
NetPath pathways: Epidermal growth factor receptor (EGFR)

Target: LSR
Identifier: Q86X29
Protein name: Lipolysis-stimulated lipoprotein receptor